# Tenivastatin calcium (USAN)
KEGG drug D03816

Properties:
Formula: (C25H39O6)2. Ca
Exact mass: 910.5119
Mol weight: 911.22

Efficacy:
Antihyperlipidemic, HMG-CoA reductase inhibitor

Targets:
HMGCR

Pathways of the targets:
Terpenoid backbone biosynthesis (hsa00900)

Class:
Hypolipidemic agent
DG01946  Hypolipidemic agent
DG01660  HMG-CoA reductase inhibitor

Classification:
Drug groups > Hypolipidemic agent > DG01946  Hypolipidemic agent > DG01660  HMG-CoA reductase inhibitor
Target-based classification of drugs > Enzymes > Oxidoreductases (EC1) > Dehydrogenases > HMGCR

Cross-references:
CAS: 151006-18-7
PubChem: 17397903
LigandBox: D03816
